Reaction: 3-oxochenodeoxycholoyl-CoA Delta4-oxidoreductase
KEGG reaction R12110

## Equation
7alpha-Hydroxy-3-oxochol-24-oyl-CoA + NAD+ <=> 7alpha-Hydroxy-3-oxochol-4-en-24-oyl-CoA + NADH + H+

## Compounds
  NAD+ (C00003, C21H28N7O14P2)
  NADH (C00004, C21H29N7O14P2)
  H+ (C00080, H)
  7alpha-Hydroxy-3-oxochol-4-en-24-oyl-CoA (C21471, C45H70N7O19P3S)
  7alpha-Hydroxy-3-oxochol-24-oyl-CoA (C21909, C45H72N7O19P3S)

## Substrate-product pairs
  7alpha-Hydroxy-3-oxochol-4-en-24-oyl-CoA / 7alpha-Hydroxy-3-oxochol-24-oyl-CoA (RC00145)

## Enzymes
  3-oxocholoyl-CoA 4-desaturase (EC 1.3.1.115)
